probable Resistance-Nodulation-Cell Division (RND) efflux membrane fusion protein precursor probable RND efflux membrane fusion protein precursor (PA1435)

Organism: Pseudomonas aeruginosa PAO1
Location: Cytoplasmic Membrane
General function: transmembrane transport

Gene Ontology
Component: membrane
Process: transmembrane transport